CCNQ-CDK10 complex
Homo sapiens, CORUM

Functions: embryo development; cyclin-dependent protein kinase activity
Cell line: MCF-7 cells
Purification: two hybrid; coimmunoprecipitation
Reference: PMID 24218572

Subunits (2):
- CCNQ (cyclin Q): Cyclin-Q
- CDK10 (cyclin dependent kinase 10): Cyclin-dependent kinase 10
